Caption: Illustration of the metabolic pathway of n-6 fatty acids.
Paper: Serum Levels of Dihomo-Gamma (γ)-Linolenic Acid (DGLA) Are Inversely Associated with Linoleic Acid and Total Death in Elderly Patients with a Recent Myocardial Infarction. Dennis Winston T. Nilsen, et al. Nutrients. 2021 Oct;13(10):3475. PMC8540726, F1
Pathway figure: Serum Levels of Dihomo-Gamma (G)-Linolenic Acid (DGLA) Are Inversely Associated with Linoleic Acid and Total Death in Elderly Patients with a Recent Myocardial Infarction
